Pathway: lipoprotein biosynthesis (diacylglyceryl transfer)
Organism: Bacillus cereus (strain ATCC 14579 / DSM 31 / CCUG 7414 / JCM 2152 / NBRC 15305 / NCIMB 9373 / NCTC 2599 / NRRL B-3711)

Class: Protein modification

Member: Phosphatidylglycerol--prolipoprotein diacylglyceryl transferase, gene lgt (BC_5163), UniProt Q815I7, EC 2.5.1.145
  L-cysteinyl-[prolipoprotein] + a 1,2-diacyl-sn-glycero-3-phospho-(1'-sn-glycerol) = an S-1,2-diacyl-sn-glyceryl-L-cysteinyl-[prolipoprotein] + sn-glycerol 1-phosphate + H(+) [RHEA:56712]
  Location: Cell membrane; Multi-pass membrane protein
  Evidence for the pathway: by sequence model
